MNXR104289: L Sorbitol exchange

Reaction: L-glucitol (MNXM4638) [side 1] = L-glucitol (MNXM4638) [side 2]
Mass and charge balanced. Transport between compartments.
Compounds:
- L-glucitol (MNXM4638; chebi:28789), C6H14O6, charge 0, SMILES OC[C@@H](O)[C@H](O)[C@@H](O)[C@@H](O)CO

The same reaction in each source database:
- BiGG EX_sbt__L_e (L Sorbitol exchange): L Sorbitol C6H14O6 [model boundary] = L Sorbitol C6H14O6 [extracellular]
- BiGG SBT_Lt (L sorbitol transport via passive diffusion): L Sorbitol C6H14O6 [cytosol] = L Sorbitol C6H14O6 [extracellular]
- ModelSEED rxn09661 (L-sorbitol transport via passive diffusion; SBT_Lt): D-Gulitol [outside] = D-Gulitol [inside]
- VMH SBT_Lt: L-Sorbitol (iMM904) [extracellular] => L-Sorbitol (iMM904) [cytosol]
